Arginine degradation

Source: MetaCrop pathway diagram (crop plants)

Processes:
1. NO [cytosol] + H2O [cytosol] + NADP+ [cytosol] + L-citrulline [cytosol] <=> NADPH [cytosol] + H+ [cytosol] + L-arginine [cytosol] + O2 [cytosol]
   catalysed by: nitric-oxide synthase (NADPH) (EC 1.14.13.39) [cytosol]
2. H2O [cytosol] + L-arginine [cytosol] <=> urea [cytosol] + L-ornithine [cytosol]
   catalysed by: arginase (EC 3.5.3.1) [cytosol]
3. L-citrulline [mitochondrion] + L-ornithine [cytosol] => L-ornithine [mitochondrion] + L-citrulline [cytosol]
   stimulated by: ornithine- citrulline shuttle [membrane]
4. 2-oxoglutarate [mitochondrion] + L-ornithine [mitochondrion] <=> L-glutamate [mitochondrion] + L-glutamate 5-semialdehyde [mitochondrion]
   catalysed by: ornithine aminotransferase (EC 2.6.1.13) [mitochondrion]
5. L-glutamate 5-semialdehyde [mitochondrion] <=> H+ [mitochondrion] + H2O [mitochondrion] + L-1-pyrroline-5-carboxylate [mitochondrion]
   catalysed by: L-glutamate 5-semialdehyde conversion [mitochondrion]
6. L-1-pyrroline-5-carboxylate [mitochondrion] + NADH [mitochondrion] <=> NAD+ [mitochondrion] + L-proline [mitochondrion]
   catalysed by: pyrroline-5-carboxylate reductase (EC 1.5.1.2) [mitochondrion]
7. H2O [cytosol] + urea [cytosol] <=> NH4+ [cytosol] + CO2 [cytosol]
   catalysed by: urease (EC 3.5.1.5) [cytosol]
8. L-arginine [plastid] <=> agmatine [plastid] + CO2 [plastid]
   catalysed by: arginine decarboxylase (EC 4.1.1.19) [plastid]
